A compound

[Properties]
* Formula: C28H26N4O3
* Exact mass: 466.2005
* Mol weight: 466.53

[Reactions]
* S-Adenosyl-L-methionine + 3'-Demethylstaurosporine <=> S-Adenosyl-L-homocysteine + this compound (R05757, EC 2.1.1.139)

[Pathways]
* Staurosporine biosynthesis (map00404)
* Metabolic pathways (map01100)
* Biosynthesis of secondary metabolites (map01110)

[Modules]
* Staurosporine biosynthesis, tryptophan => this compound (M00805)

[Classification]
* Secondary metabolites in pathway maps [br08011.html] > Biosynthetic pathways and modules of secondary metabolites

The compound described above: Staurosporine
KEGG compound C02079
Also called: STS

[Cross-references]
* CAS: 62996-74-1
* PubChem: 5165
* ChEBI: 15738
* KNApSAcK: C00018127
* PDB-CCD: STU[PDBj]
* J-GLOBAL: J445.409J
